D-glycero-D-manno-heptose 7-phosphate biosynthesis in Photorhabdus laumondii subsp. laumondii (strain DSM 15139 / CIP 105565 / TT01) (Photorhabdus luminescens subsp. laumondii)

Class: Carbohydrate biosynthesis

Sub-pathway: D-glycero-alpha-D-manno-heptose 7-phosphate and D-glycero-beta-D-manno-heptose 7-phosphate from sedoheptulose 7-phosphate
Step 1 of 1: Phosphoheptose isomerase, gene gmhA (plu1193), UniProt Q7N7F7, EC 5.3.1.28
  2 D-sedoheptulose 7-phosphate = D-glycero-alpha-D-manno-heptose 7-phosphate + D-glycero-beta-D-manno-heptose 7-phosphate [RHEA:27489]
  Cofactors: Zn(2+)
  Location: Cytoplasm
  Function: Catalyzes the isomerization of sedoheptulose 7-phosphate in D-glycero-D-manno-heptose 7-phosphate.
  Evidence for the pathway: by sequence model
